Reaction: Diacylglycerol(plasmodium,C18:1,C18:2) (MNXM1092776) + (9Z,12Z)-octadecadienoate (MNXM1108069) = 1-(9Z-octadecenoyl)-2,3-di-(9Z,12Z-octadecadienoyl)-sn-glycerol (MNXM1094241) + H2O (WATER)
Not balanced or not checked.
Compounds:
- Diacylglycerol(plasmodium,C18:1,C18:2) (MNXM1092776; biggM:dag_pf_18_1_18_2)
- (9Z,12Z)-octadecadienoate (MNXM1108069; chebi:30245), C18H31O2, charge -1, SMILES CCCCC/C=C\C/C=C\CCCCCCCC(=O)[O-]
- 1-(9Z-octadecenoyl)-2,3-di-(9Z,12Z-octadecadienoyl)-sn-glycerol (MNXM1094241; biggM:tag_pf_18_1_18_2_18_2)
- H2O (WATER; mnx:WATER), H2O, charge 0, SMILES [H]O[H]

The same reaction in each source database:
- BiGG: H+ + Linoleic acid (all cis C18:2) n-6 + Diacylglycerol(plasmodium,C18:1,C18:2) = H2O H2O + 1-(9Z-octadecenoyl)-2,3-di-(9Z,12Z-octadecadienoyl)-sn-glycerol

Names: Triacylglycerol acyl hydrolase(18:1/18:2/18:2)

Source identifiers: BiGG TAGAH_pf_18_1_18_2_18_2
MetaNetX MNXR162888
